CAPG
Organism: Homo sapiens
Identifier: P40121
Protein name: Macrophage-capping protein

Regulation collected from pathway and interaction resources:
1. MYC (Myc proto-oncogene protein) inhibits CAPG [SPIKE; PMID 17093053]
2. Signalling regulators without a cited paper, each acts on CAPG: SRC, YES1 [PhosphoPoint]
3. HIF1A (Hypoxia-inducible factor 1-alpha) induces transcription of CAPG [ExTRI, GEREDB, HTRI, HTRIdb, DoRothEA confidence D; PMID 19188659, 19637235]
4. AR (Androgen receptor) regulates transcription of CAPG [HTRIdb; PMID 20610535]
5. Small molecules without a cited paper, each acts on CAPG: 5978 [CancerDrugsDB]

Intercellular roles and location: intracellular